Candidate Homo sapiens genes, from OCR of the figure and alias matching: PNP, DHFR, FPGS, GGH

Caption: . Methotrexate pathway.
Paper: Leptomeningeal disease: current diagnostic and therapeutic strategies. Gautam Nayar, et al. Oncotarget. 2017 Sep 22;8(42):73312-73328. PMC5641214, Figure 2
Pathway figure: Leptomeningeal disease: current diagnostic and therapeutic strategies
